Curated chemical-gene interactions, Comparative Toxicogenomics Database
Organism: Oncorhynchus mykiss

Effects on cell and tissue processes:
- [[cyhalothrin co-treated with chlorantranilipole] affects cholesterol metabolic process] which results in decreased abundance of the compound, in Plasma (PMID 36813254)
- [Vitamin A co-treated with Cholecalciferol co-treated with Vitamin E co-treated with Ascorbic Acid] inhibits the reaction [[[cyhalothrin co-treated with chlorantranilipole] affects cholesterol metabolic process] which results in increased abundance of the compound], in Plasma (PMID 36813254)

Compound: Cholesterol, HDL (MeSH D008076)
